Organism: Serratia proteamaculans 568
Source: RegPrecise 3
Regulator type: RNA regulatory element
Size: 15 genes in 4 operons
Method: comparative genomics reconstruction; positions are relative to the first gene's start codon

Regulated operons:
- thiC-thiE-thiF-thiS-thiG-thiH. Element: GGGCATCTTGTCGGA... at -241 (score 71.5). Genes: thiC (Spro_0284): Phosphomethylpyrimidine synthase ThiC; thiE (Spro_0283): Thiamin-phosphate pyrophosphorylase (EC 2.5.1.3); thiF (Spro_0282): Sulfur carrier protein adenylyltransferase ThiF; thiS (Spro_0281): Sulfur carrier protein ThiS; thiG (Spro_0280): Thiazole synthase; thiH (Spro_0279): 2-iminoacetate synthase (EC 1.3.99.n2).
- tenA-thiZ-thiX-thiY. Element: GCTCCTCCGAGGGGT... at -164 (score 71.8). Genes: tenA (Spro_3122): 4-amino-5-aminomethyl-2-methylpyrimidine hydrolase TenA; thiZ (Spro_3123): Hydroxymethylpyrimidine ABC transporter, ATPase component; thiX (Spro_3124): Hydroxymethylpyrimidine ABC transporter, transmembrane component; thiY (Spro_3125): Hydroxymethylpyrimidine ABC transporter, substrate-binding component.
- thiM-thiD. Element: ACCGTCTGACTCGGG... at -129 (score 65.1). Genes: thiM (Spro_3578): Hydroxyethylthiazole kinase (EC 2.7.1.50); thiD (Spro_3577): Phosphomethylpyrimidine kinase (EC 2.7.4.7).
- thiB-thiP-thiQ. Element: CGCCGTCTCAACGGG... at -165 (score 63.7). Genes: thiB (Spro_0737): Thiamin ABC transporter, substrate-binding component; thiP (Spro_0736): Thiamin ABC transporter, transmembrane component; thiQ (Spro_0735): Thiamin ABC transporter, ATPase component / Thiamine transport ATP-binding protein thiQ.

Regulon: TPP regulon
Biological process: Thiamine biosynthesis
Effector: Thiamine pyrophosphate
Regulator family: RF00059
Regulog: TPP - Enterobacteriales
